Oleanoic acid 3-O-glucuronide (cpd05860) in ModelSEED biochemistry

formula C36H54O9, charge -2, mass 630.0; SMILES CC1(C)CC[C@]2(C(=O)[O-])CC[C@]3(C)C(=CC[C@@H]4[C@@]5(C)CC[C@H](O[C@@H]6O[C@H](C(=O)[O-])[C@@H](O)[C@H](O)[C@H]6O)C(C)(C)[C@@H]5CC[C@]43C)[C@@H]2C1; InChIKey IUCHKMAZAWJNBJ-RCYXVVTDSA-L

Synonyms: Silphioside F; monoglucuronide F; oleanolate 3 beta-D-glucuronoside; oleanolic acid 3 beta-D-glucuronoside; oleanolic acid 3-O-glucuronide; oleanolic acid 3-O-monoglucuronide

KEGG C08964; MetaCyc CPD-9460

Formed in:
- UDPglucuronate + Caryophyllin <=> UDP + H+ + Oleanoic acid 3-O-glucuronide (rxn25286, EC 2.4.1.17)
Consumed in:
- UDP-galactose + Oleanoic acid 3-O-glucuronide <=> UDP + H+ + oleanolate 3-beta-D-glucuronoside-(3,1)-galactoside (rxn25288, EC 2.4.1.-)
- Oleanoic acid 3-O-glucuronide + UDP-GLUCOSE <=> UDP + oleanolate 3-beta-D-glucuronoside-28-glucoside (rxn25289, EC 2.4.1.-)
- UDP-glucose + Oleanoic acid 3-O-glucuronide <=> UDP + oleanolate 3-beta-D-glucuronoside-28-glucoside (rxn37387, EC 2.4.1.-)
- Oleanoic acid 3-O-glucuronide + UDP-D-galactopyranose <=> UDP + H+ + oleanolate 3-beta-D-glucuronoside-(3,1)-galactoside (rxn40837)